Regulon: MSN1 regulon
Organism: Saccharomyces cerevisiae S288c
Source: YEASTRACT+
Targets: 287 genes: 81 with DNA binding evidence, 212 with expression evidence, 6 with both
Sign: positive means that the factor raises the gene's expression
Systematic name: YOL116W
Product: Msn1p

Chip-on-chip (direct evidence; Harbison 2004, PMID 15343339). Strain S288c. Condition: YPD medium; mid-log phase. Genes bound (5):
KAE1, YNL028W, GLN1, FUI1, PRE7

Chip-on-chip (direct evidence; Workman 2006, PMID 16709784). Strain S288c. Genes bound (3):
GLN1, FUI1, PRE7

Chip-on-chip (direct evidence; Lee 2002, PMID 12399584). Strain S288c. Condition: YPD medium; mid-log phase. Genes bound (36):
GDT1, HO, NPC2, PEX10, RRT6, RPL1B, SCY1, YHL017W, DED81, BZZ1, LAM1, YJR015W, OAC1, CAP1, KAE1, YLR278C, PUT7, RIM9, CUS2, HHF2, YNL028W, DCP1, GAS5, RIO1, ARP7,
GLN1, RPS23B, FUI1, PRE7, GAL10, GAL1, FMP23, RPS11B, JEM1, EMT2, YNCG0046W

Chip-on-chip (direct evidence; Ni 2009, PMID 19487574). Strain S288c. Condition: SD medium + NaCl 0,6M 30'. Genes bound (47):
AGP1, KCC4, PMP1, BUD31, GPD1, RPL37B, SNA2, GLY1, IES6, MIT1, ARB1, PHM8, RPL22B, MIL1, FRS2, GAT1, MDJ1, HSP12, QCR6, OCA5, WSC4, RPI1, RHO3, IMA4, HXT9,
URA2, RPS4A, HMS2, MNN4, FAS1, RPL40B, MLP1, BDF1, DIF1, YLR462W, YRF1-5, ERG5, RPS3, TYE7, IRC15, SWI1, FUI1, PRE7, YBL029C-A, YBL029W, FUR4, VPS53

Northern blot - wt vs TF mutant (indirect evidence; Rep 1999, PMID 10409737). Strain S288c. Condition: Heat Shock 30ºC - 37ºC 60min. Genes positively regulated (1):
GPD1

Northern blot - wt vs TF mutant (indirect evidence; Rep 1999, PMID 10409737). Strain S288c. Condition: 0,7M NaCl 60min. Genes positively regulated (2):
GPP2, HSP12

Northern blot - wt vs TF mutant (indirect evidence; Rep 1999, PMID 10409737). Strain S288c. Condition: Heat Shock 30ºC - 37ºC 20min. Genes positively regulated (1):
CTT1

lacZ - wt vs TF overexpression (indirect evidence; Gagiano 1999, PMID 10515942). Strain S288c. Condition: SCGE (3% glycerol 3% ethanol) medium. Genes positively regulated (2):
FLO11, STA2

Northern blot - wt vs TF mutant (indirect evidence; van Dyk 2005, PMID 15466424). Strain S288c. Condition: SCD medium. Genes positively regulated (1):
FLO11

Northern blot - wt vs TF mutant (indirect evidence; Aguilera 2005, PMID 15773992). Strain W303-1A. Condition: Cells were grown until mid-exponential phase (OD600= 0.4-0.6) and then methylglyoxal was added to a final concentration of 4 mM. Genes positively regulated (3):
GPD1, GRE3, GLO1

RT-PCR - wt vs TF mutant (indirect evidence; Fichtner 2007, PMID 18001350). Strain S288C. Condition: wt versus TF mutant  Sc media  OD:0.7. Genes negatively regulated (2):
FLO11, FLO1

Northern blot - wt vs TF mutant (indirect evidence; Barrales 2008, PMID 18202364). Strain S288c. Condition: YPD medium; mid-log phase. Genes positively regulated (1):
FLO11

RT-PCR - wt vs TF mutant (indirect evidence; Chavel 2010, PMID 20333241). Strain SIGMA1278b. Condition: wt vs DELTAmsn1: total RNA was isolated from 25 ml cultures grown in YEP GAL for 8h. Genes positively regulated (1):
MSB2

RT-PCR - wt vs TF mutant (indirect evidence; Chavel 2010, PMID 20333241). Strain SIGMA1278b. Condition: wt vs DELTAmsn1: total RNA was isolated from 25 ml cultures grown in YEP GAL for 8h. Genes negatively regulated (1):
FLO11

Northern blot - wt vs TF overexpression (indirect evidence; Lambrechts 1996, PMID 8662191). Strain S288c. Condition: YPD medium; mid-log phase. Genes positively regulated (1):
STA2

Northern blot - wt vs TF mutant (indirect evidence; Lambrechts 1996, PMID 8710886). Strain S288c. Condition: SCSG medium (0.67% yeast nitrogen base without amino acids, 2% starch, 0.05% glucose and all required growth factors). Genes positively regulated (1):
FLO11

Microarray analysis - WT vs TF Deletion (indirect evidence; Reimand 2010, PMID 20385592). Strain BY4741; S288C; R1158. Condition: Standard YPD conditions Dataset ewxtracted from The Longhorn Array Database (LAD). Transcription factor gene deletion. Genes negatively regulated (95):
PHO5, FYV5, CWH36, RPS14A, YCR097W-A, YDL242W, RPL35B, RPP1B, CYK3, RPP1A, RPS29B, RPS13, SSS1, YDR157W, CSN9, PHM6, TIM11, PEP7, RPP2B, MUS81, MFA1, SNU13, SBH2, VTC1, RPL23B,
LSM5, LOC1, YGL188C, AGA2, CGR1, PIB2, POP6, RSC1, YGR064W, YGR272C, RPL27A, RPS27B, NOP10, FUR1, SPL2, PHO12, YIL175W, RPL40A, RPS22A, BUD19, MDE1, RPL43B, YKL225W, NNK1, RPS27A,
LPX2, RPL14A, RPS21A, YLL067C, TRX1, FCF2, RPL22A, BUD28, FYV7, BOS1, LCL2, DCN1, SMD3, RPL37A, TMA7, RPS28B, RPS30A, RPS29A, YML084W, SPC2, MRPL39, RCH1, KAR5, JLP2, CIN4,
RPL36A, COX7, RPL42A, TOM7, TOA1, RPL33B, RPS10A, NIP7, RPL33A, YPL142C, YPR044C, DIB1, BOL3, POP5, PHO11, RPL23A, FUI1, ERD2, FUR4, YFL013W-A

Microarray analysis - WT vs TF Deletion (indirect evidence; Reimand 2010, PMID 20385592). Strain BY4741; S288C; R1158. Condition: Standard YPD conditions Dataset ewxtracted from The Longhorn Array Database (LAD). Transcription factor gene deletion. Genes positively regulated (107):
FES1, TPS1, OPY1, IRA1, ARA1, HIS7, PGS1, PTP1, ACK1, VAM6, NAT1, ARP2, YDR048C, IPT1, SED1, BMH2, TMN2, SAC6, PRB1, PRS2, YER138W-A, UBP5, YFL068W, OTU1, YFR006W,
ARI1, ARC1, UTP22, YGR137W, RTS3, YCK1, YHR214W-A, ATP12, YJL022W, RSF2, URA1, RCI50, SHE2, UGP1, YKL030W, GPT2, DPS1, SFI1, YLR012C, SIC1, ALT1, ICT1, YLR152C, YLR217W, LCB5,
SGD1, YLR345W, NIT3, ADE13, URA4, TUS1, ERO1, TUB3, CMP2, YMR027W, MSN2, TIF34, DDR48, YMR173W-A, HSC82, ERG12, GAS3, DFG5, DSK2, YMR324C, PCL1, PDR17, DMA2, APP1, YDJ1,
SIS1, PUL3, YNR065C, PDR18, RIB4, MCH4, MSN1, YOL057W, YOL036W, AKR2, WHI2, ECM3, BFR1, MCT1, PHR1, APM1, HSP82, TGS1, GCR1, SKS1, SWI1, GLN1, NCA2, CUR1, KRE6,
YAR064W, SHP1, PIN4, FAT1, TIP1, YBR071W, GYP6
